A drug group

## Class
Musculo-skeletal system agent
DG02029  Muscle relaxant

Name of this drug group: Peripherally-acting muscle relaxant
KEGG drug group DG01696

## Members
Nondepolarizing neuromuscular blocking agent
D01215  Alcuronium chloride (JAN/USAN/INN)
DG00767  Tubocurarine
C07547  Tubocurarine
D02207  Tubocurarine chloride (USP); Tubocurarine chloride hydrate (JAN)
D08655  Tubocurarine chloride (INN)
DG00769  Pancuronium
C07551  Pancuronium
D00492  Pancuronium bromide (JP19/USP/INN)
D02292  Gallamine triethiodide (USP)
DG00770  Vecuronium
C07553  Vecuronium
D00767  Vecuronium bromide (JAN/USP/INN)  <US>
DG00771  Atracurium
C07548  Atracurium
D00758  Atracurium besylate (USP); Atracurium besilate (INN)  <US>
D04435  Hexafluorenium bromide (USAN); Hexafluronium bromide (INN)
D00764  Pipecuronium bromide (JAN/USAN/INN)
D00760  Doxacurium chloride (USAN/INN)
D00765  Rocuronium bromide (JAN/USP/INN)  <JP/US>
D00763  Mivacurium chloride (USAN/INN)
D00759  Cisatracurium besylate (USP); Cisatracurium besilate (INN)  <US>
DG00772  Botulinum toxin
D00783  Botulinum toxin type A (JAN)  <JP/US>
D02735  RimabotulinumtoxinB (USAN); Botulinum toxin type B (JAN)  <US>
D11405  PrabotulinumtoxinA (USAN)  <US>
D08957  OnabotulinumtoxinA (USAN); EvabotulinumtoxinA (USAN)  <US>
D09764  AbobotulinumtoxinA (USAN)
D10012  Incobotulinumtoxin A (JAN/USAN)  <JP/US>
D10921  DaxibotulinumtoxinA (USAN)
D10949  LetibotulinumtoxinA (USAN)  <US>
D10961  NivobotulinumtoxinA (USAN)
D13185  TrenibotulinumtoxinE (JAN/USAN)
D02204  Hexamethonium bromide (JAN/INN)
D05703  Rapacuronium bromide (USAN/INN)
D08553  Suxethonium chloride (INN)
Suxamethonium
C07546  Succinylcholine
D00766  Succinylcholine chloride (USP); Suxamethonium chloride (INN)  <US>
D02275  Suxamethonium chloride hydrate (JP19)  <JP>
